Pathway: 1-deoxy-D-xylulose 5-phosphate biosynthesis
Organism: Geobacillus sp. (strain WCH70)

Class: Metabolic intermediate biosynthesis

Sub-pathway: 1-deoxy-D-xylulose 5-phosphate from D-glyceraldehyde 3-phosphate and pyruvate
Step 1 of 1: 1-deoxy-D-xylulose-5-phosphate synthase, gene dxs (GWCH70_2319), UniProt C5D467, EC 2.2.1.7
  D-glyceraldehyde 3-phosphate + pyruvate + H(+) = 1-deoxy-D-xylulose 5-phosphate + CO2 [RHEA:12605]
  Cofactors: Mg(2+), thiamine diphosphate
  Evidence for the pathway: by sequence model
